Rab9 (MGI:MGI:1890695)
Organism: Mus musculus
Type: Gene Ontology causal activity model

Other statements:
- Rab9 (located in late endosome) [PMID 15078902]
- Rab9 (located in lysosome) [PMID 15078902]